Thiamine diphosphate biosynthesis in Pseudomonas putida (strain GB-1)

Class: Cofactor biosynthesis

Member: Phosphomethylpyrimidine synthase, gene thiC (PputGB1_4975), UniProt B0KL24, EC 4.1.99.17
  5-amino-1-(5-phospho-beta-D-ribosyl)imidazole + S-adenosyl-L-methionine = 4-amino-2-methyl-5-(phosphooxymethyl)pyrimidine + CO + 5'-deoxyadenosine + formate + L-methionine + 3 H(+) [RHEA:24840]
  Cofactors: [4Fe-4S] cluster
  Evidence for the pathway: by sequence model
Member: Thiazole synthase, gene thiG (PputGB1_5154), UniProt B0KN58, EC 2.8.1.10
  [ThiS sulfur-carrier protein]-C-terminal-Gly-aminoethanethioate + 2-iminoacetate + 1-deoxy-D-xylulose 5-phosphate = [ThiS sulfur-carrier protein]-C-terminal Gly-Gly + 2-[(2R,5Z)-2-carboxy-4-methylthiazol-5(2H)-ylidene]ethyl phosphate + 2 H2O + H(+) [RHEA:26297]
  Location: Cytoplasm
  Function: Catalyzes the rearrangement of 1-deoxy-D-xylulose 5-phosphate (DXP) to produce the thiazole phosphate moiety of thiamine. Sulfur is provided by the thiocarboxylate moiety of the carrier protein ThiS. In vitro, sulfur can be provided by H(2)S.
  Evidence for the pathway: by sequence model

Sub-pathway: thiamine phosphate from 4-amino-2-methyl-5-diphosphomethylpyrimidine and 4-methyl-5-(2-phosphoethyl)-thiazole
Step 1 of 1: Thiamine-phosphate synthase, gene thiE (PputGB1_4837), UniProt B0KJV8, EC 2.5.1.3
  2-[(2R,5Z)-2-carboxy-4-methylthiazol-5(2H)-ylidene]ethyl phosphate + 4-amino-2-methyl-5-(diphosphooxymethyl)pyrimidine + 2 H(+) = thiamine phosphate + CO2 + diphosphate [RHEA:47844]
  2-(2-carboxy-4-methylthiazol-5-yl)ethyl phosphate + 4-amino-2-methyl-5-(diphosphooxymethyl)pyrimidine + 2 H(+) = thiamine phosphate + CO2 + diphosphate [RHEA:47848]
  4-methyl-5-(2-phosphooxyethyl)-thiazole + 4-amino-2-methyl-5-(diphosphooxymethyl)pyrimidine + H(+) = thiamine phosphate + diphosphate [RHEA:22328]
  Cofactors: Mg(2+)
  Function: Condenses 4-methyl-5-(beta-hydroxyethyl)thiazole monophosphate (THZ-P) and 2-methyl-4-amino-5-hydroxymethyl pyrimidine pyrophosphate (HMP-PP) to form thiamine monophosphate (TMP).
  Evidence for the pathway: by sequence model
